Reaction: NAD(P) (MNXM137) + 4beta-carboxy-4alpha-methyl-5alpha-cholesta-8-en-3beta-ol (MNXM819210) = CO2 (MNXM13) + NAD(P)H (MNXM162231) + 4alpha-methyl-5alpha-cholest-8-en-3-one (MNXM726099)
Not balanced or not checked.

The same reaction in each source database:
- MetaCyc: 4beta-carboxy-4alpha-methyl-5alpha-cholesta-8-en-3beta-ol + NAD(P)+ => 4alpha-methyl-5alpha-cholesta-8-en-3-one + NAD(P)H + CO2

Names: 3beta-hydroxysteroid-4beta-carboxylate 3-dehydrogenase (decarboxylating)
EC numbers: 1.1.1.417 (3beta-hydroxysteroid-4beta-carboxylate 3-dehydrogenase (decarboxylating))
Source identifiers: MetaCyc RXN-20125
MetaNetX MNXR164602
